Organism: Homo sapiens
Source: HPA subcellular, additional location

Members (4):
- ASIP, CDKL1, PARK7, PPP2R3A

Category: Flagellar centriole;Mid piece